# Cyclopamine
KEGG compound C10798

[Properties]
- Formula: C27H41NO2
- Exact mass: 411.3137
- Mol weight: 411.62

[Classification]
- Phytochemical compounds > Alkaloids > Alkaloids derived by amination reactions > Steroid alkaloids
- Natural toxins > Phytotoxins > Alkaloids > Steroid alkaloids

[Cross-references]
- CAS: 4449-51-8
- PubChem: 12981
- KNApSAcK: C00002245
- PDB-CCD: CY8[PDBj]
- NIKKAJI: J15.137H
